Pathway or functional system: Glutamine biosynthesis
Species: Bacteria and Archaea
Database: COG database 2024

Orthologous groups:
- GltB1: Glutamate synthase domain 1 (COG0067; category amino acid transport and metabolism; PDB 1EA0)
- GltB2: Glutamate synthase domain 2 (COG0069; category amino acid transport and metabolism; PDB 1EA0)
- GltB3: Glutamate synthase domain 3 (COG0070; category amino acid transport and metabolism; PDB 1EA0)
- GlnA: Glutamine synthetase (COG0174; category amino acid transport and metabolism; PDB 1F1H)
- GdhA: Glutamate dehydrogenase/leucine dehydrogenase (COG0334; category amino acid transport and metabolism; PMID 24391520; PDB 1B3B)
- GltD: NADPH-dependent glutamate synthase beta chain or related oxidoreductase (COG0493; category amino acid transport and metabolism, general function prediction only; PDB 1H7X)
